deethylsimazine degradation (MetaCyc pathway; reactions matched in BKMS-react)

- atrazine chlorohydrolase (EC 3.8.1.8);  (EC 3.5.4); no enzyme assigned: 2-amino-6-(N-ethylamino)-4-hydroxy-1,3,5-triazine + H2O = 6-(ethylamino)-1,3,5-triazine-2,4-diol + NH3
   note: natural substrates
   ids: KEGG R05574; MetaCyc R464-RXN; BRENDA BS395431
-  (EC 3.8.1); no enzyme assigned: Deisopropylatrazine + H2O <=> Deisopropylhydroxyatrazine + Hydrochloric acid
   note: TrzA; natural substrates
   ids: KEGG R05572; MetaCyc R465-RXN
Gene names in square brackets are Swiss-Prot proteins with that EC number.